# MDM2
Type: protein
Organism: Homo sapiens
Identifier: Q00987
Protein name: E3 ubiquitin-protein ligase Mdm2

Targets:
- MDM2 represses the expression of CDKN1A (indirect). PMID 18292944
- MDM2 destabilizes CDKN1A by binding. PMID 14761977
- MDM2 down-regulates EP300 by binding. PMID 11070080
- MDM2 down-regulates the activity of GNAS by binding. PMID 18948082
- MDM2 down-regulates the activity of TP73 by binding. PMID 17700533
- MDM2 up-regulates the activity of DDX24 by polyubiquitination. PMID 24980433
- MDM2 destabilizes EID1 by polyubiquitination. PMID 11073989
- MDM2 destabilizes KAT5 by polyubiquitination. PMID 11927554
- MDM2 destabilizes PBXIP1 by polyubiquitination. PMID 24488098
- MDM2 destabilizes PER2 by polyubiquitination. PMID 30425162
- MDM2 destabilizes POLQ by polyubiquitination. PMID 22056306
- MDM2 up-regulates the activity of HEXIM1 by ubiquitination. PMID 19617712
- MDM2 up-regulates NOTCH1 by ubiquitination. PMID 23252402
- MDM2 up-regulates the activity of NUB1 by ubiquitination at Lys159. PMID 28099510
- MDM2 destabilizes APEX1 by ubiquitination. PMID 21727086
- MDM2 down-regulates the quantity of ARRB2 by ubiquitination. PMID 21389118
- MDM2 destabilizes ASF1A by ubiquitination. PMID 26336826
- MDM2 destabilizes ATXN1 by ubiquitination. PMID 28212558
- MDM2 down-regulates CDKN2AIP by ubiquitination. PMID 18292944
- MDM2 destabilizes DYRK2 by ubiquitination. PMID 19965871
- MDM2 down-regulates the activity of FOXO4 by ubiquitination. PMID 18665269
- MDM2 destabilizes GRK2 by ubiquitination. PMID 33806062
- MDM2 destabilizes HDAC1 by ubiquitination at Lys74. PMID 26832969
- MDM2 destabilizes HIF1A by ubiquitination. PMID 10640274
- MDM2 destabilizes IER3 by ubiquitination. PMID 26973248
- MDM2 destabilizes IGF1R by ubiquitination. PMID 12821780
- MDM2 down-regulates the quantity of IRF1 by ubiquitination. PMID 27795392
- MDM2 destabilizes KAT2B by ubiquitination. PMID 14769800
- MDM2 down-regulates MDM4 by ubiquitination. PMID 16511560
- MDM2 down-regulates the quantity of NFATC2 by ubiquitination. PMID 24777531
- MDM2 down-regulates NOTCH4 by ubiquitination. PMID 21402876
- MDM2 down-regulates NUMB by ubiquitination. PMID 12646252
- MDM2 destabilizes OVOL2 by ubiquitination. PMID 35896951
- MDM2 destabilizes POLQ by ubiquitination. PMID 22056306
- MDM2 destabilizes PPARG by ubiquitination. PMID 26718225
- MDM2 destabilizes RB1 by ubiquitination. PMID 15577944
- MDM2 destabilizes RPL26 by ubiquitination. PMID 18951086
- MDM2 destabilizes RPL6 by ubiquitination. PMID 24174547
- MDM2 destabilizes RUNX3 by ubiquitination at Lys94. PMID 19808967
- MDM2 down-regulates the quantity of SIRT6 by ubiquitination. PMID 25074979
- MDM2 destabilizes SUV39H1 by ubiquitination. PMID 23376847
- MDM2 destabilizes TP53 by ubiquitination. PMID 10935507, PMID 22337874, PMID 23150757